Delta(3)-Delta(2)-enoyl-CoA isomerase
Rhea reaction RHEA:45900

Enzyme classification: EC 5.3.3.8, Delta(3)-Delta(2)-enoyl-CoA isomerase
Equation: a (3Z)-enoyl-CoA = a 4-saturated (2E)-enoyl-CoA
Left side:
- a (3Z)-enoyl-CoA [cis-3-enoyl-CoA(4−)]: CHEBI:85489; formula C25H35N7O17P3SR, charge -4; SMILES [1*]/C=C\CC(=O)SCCNC(=O)CCNC(=O)[C@H](O)C(C)(C)COP(=O)([O-])OP(=O)([O-])OC[C@H]1O[C@@H](n2cnc3c(N)ncnc32)[C@H](O)[C@@H]1OP(=O)([O-])[O-]
Right side:
- a 4-saturated (2E)-enoyl-CoA [4-saturated trans-2-enoyl-CoA(4−)]: CHEBI:85097; formula C25H35N7O17P3SR, charge -4; SMILES *C/C=C/C(=O)SCCNC(=O)CCNC(=O)[C@H](O)C(C)(C)COP(=O)([O-])OP(=O)([O-])OC[C@H]1O[C@@H](n2cnc3c(N)ncnc32)[C@H](O)[C@@H]1OP(=O)([O-])[O-]
Reaction SMILES (left to right): [1*]/C=C\CC(=O)SCCNC(=O)CCNC(=O)[C@H](O)C(C)(C)COP(=O)([O-])OP(=O)([O-])OC[C@H]1O[C@@H](N2C=NC3=C2N=CN=C3N)[C@H](O)[C@@H]1OP(=O)([O-])[O-]>>*C/C=C/C(=O)SCCNC(=O)CCNC(=O)[C@H](O)C(C)(C)COP(=O)([O-])OP(=O)([O-])OC[C@H]1O[C@@H](N2C=NC3=C2N=CN=C3N)[C@H](O)[C@@H]1OP(=O)([O-])[O-]
Status: approved, chemically balanced.
Gene Ontology function: GO:0004165 delta(3)-delta(2)-enoyl-CoA isomerase activity
Cross-references: MetaCyc ENOYL-COA-DELTA-ISOM-RXN
General form of 5 reaction(s):
- (3Z)-dodecenoyl-CoA = (2E)-dodecenoyl-CoA (RHEA:23716)
- (2E)-tetradecenoyl-CoA = (3Z)-tetradecenoyl-CoA (RHEA:29847)
- (3Z)-hexenoyl-CoA = (2E)-hexenoyl-CoA (RHEA:45748)
- (3Z)-octenoyl-CoA = (2E)-octenoyl-CoA (RHEA:46044)
- (3Z)-decenoyl-CoA = (2E)-decenoyl-CoA (RHEA:77195)

Enzymes curated in Swiss-Prot (144 proteins, 133 organisms):
- Arabidopsis thaliana (Mouse-ear cress): ECI1, Enoyl-CoA delta isomerase 1, peroxisomal (O04469; experimental; PMID:18657232); ECI2, Enoyl-CoA delta isomerase 2, peroxisomal (O23299; experimental; PMID:18657232); ECI3, Enoyl-CoA delta isomerase 3 (O23300; experimental; PMID:18657232); MFP2, Peroxisomal fatty acid beta-oxidation multifunctional protein MFP2 (Q9ZPI5; curator inference); AIM1, Peroxisomal fatty acid beta-oxidation multifunctional protein AIM1 (Q9ZPI6; curator inference)
- Cucumis sativus (Cucumber): Glyoxysomal fatty acid beta-oxidation multifunctional protein MFP-a (Q39659; experimental; PMID:8051146)
- Homo sapiens (Human): ECI2, Enoyl-CoA delta isomerase 2 (O75521; physiological direction left-to-right; curator inference; PMID:10419495); ECI1, Enoyl-CoA delta isomerase 1, mitochondrial (P42126; physiological direction left-to-right; experimental; PMID:7818490, PMID:26474213); EHHADH, Peroxisomal bifunctional enzyme (Q08426; physiological direction left-to-right; by similarity)
- Mus musculus (Mouse): Eci1, Enoyl-CoA delta isomerase 1, mitochondrial (P42125; by similarity); Eci3, Enoyl-CoA delta isomerase 3, peroxisomal (Q78JN3; physiological direction left-to-right; experimental; PMID:24344334); Ehhadh, Peroxisomal bifunctional enzyme (Q9DBM2; physiological direction left-to-right; by similarity); Eci2, Enoyl-CoA delta isomerase 2 (Q9WUR2; physiological direction left-to-right; experimental; PMID:24344334)
- Oryza sativa subsp. japonica (Rice): MFP, Peroxisomal fatty acid beta-oxidation multifunctional protein (Q8W1L6; experimental; PMID:11706039)
- Rattus norvegicus (Rat): Ehhadh, Peroxisomal bifunctional enzyme (P07896; physiological direction left-to-right; curator inference; PMID:11781327); Eci1, Enoyl-CoA delta isomerase 1, mitochondrial (P23965; physiological direction left-to-right; experimental; PMID:8218206); Eci2, Enoyl-CoA delta isomerase 2 (Q5XIC0; physiological direction left-to-right; experimental; PMID:11781327)
- Acinetobacter baumannii (strain AB0057): fadB, Fatty acid oxidation complex subunit alpha (B7I3P1; by sequence model)
- Acinetobacter baumannii (strain AB307-0294): fadB, Fatty acid oxidation complex subunit alpha (B7H1I0; by sequence model)
- Acinetobacter baumannii (strain ACICU): fadB, Fatty acid oxidation complex subunit alpha (B2I2J9; by sequence model)
- Acinetobacter baumannii (strain AYE): fadB, Fatty acid oxidation complex subunit alpha (B0VE45; by sequence model)
- Acinetobacter baumannii (strain SDF): fadB, Fatty acid oxidation complex subunit alpha (B0VLX4; by sequence model)
- Acinetobacter baylyi (strain ATCC 33305 / BD413 / ADP1): fadB, Fatty acid oxidation complex subunit alpha (Q6FF68; by sequence model)
- Aeromonas hydrophila subsp. hydrophila (strain ATCC 7966 / DSM 30187 / BCRC 13018 / CCUG 14551 / JCM 1027 / KCTC 2358 / NCIMB 9240 / NCTC 8049): fadB, Fatty acid oxidation complex subunit alpha (A0KEL1; by sequence model)
- Aeromonas salmonicida (strain A449): fadB, Fatty acid oxidation complex subunit alpha (A4STF2; by sequence model)
- Aliivibrio fischeri (strain ATCC 700601 / ES114) (Vibrio fischeri): fadB, Fatty acid oxidation complex subunit alpha (Q5E8X6; by sequence model)
- Aliivibrio fischeri (strain MJ11) (Vibrio fischeri): fadB, Fatty acid oxidation complex subunit alpha (B5FEW8; by sequence model)
- Aliivibrio salmonicida (strain LFI1238) (Vibrio salmonicida (strain LFI1238)): fadB, Fatty acid oxidation complex subunit alpha (B6EGU2; by sequence model)
- Brassica napus (Rape): Glyoxysomal fatty acid beta-oxidation multifunctional protein MFP-a (O49809)
- Cavia porcellus (Guinea pig): EHHADH, Peroxisomal bifunctional enzyme (P55100; physiological direction left-to-right; by similarity)
- Citrobacter koseri (strain ATCC BAA-895 / CDC 4225-83 / SGSC4696): fadB, Fatty acid oxidation complex subunit alpha (A8ACZ4; by sequence model)
- Colwellia psychrerythraea (strain 34H / ATCC BAA-681) (Vibrio psychroerythus): fadB, Fatty acid oxidation complex subunit alpha (Q489W3; by sequence model)
- Cronobacter sakazakii (strain ATCC BAA-894) (Enterobacter sakazakii): fadB, Fatty acid oxidation complex subunit alpha (A7MQP0; by sequence model)
- Danio rerio (Zebrafish) (Brachydanio rerio): ehhadh, Peroxisomal bifunctional enzyme (Q6NYL3; physiological direction left-to-right; by similarity)
- Ectopseudomonas mendocina (strain ymp) (Pseudomonas mendocina): fadB, Fatty acid oxidation complex subunit alpha (A4XSM8; by sequence model)
- Ectopseudomonas oleovorans (Pseudomonas oleovorans): fadB, Fatty acid oxidation complex subunit alpha (Q93Q12; by sequence model)
- Enterobacter cloacae: fadB, Fatty acid oxidation complex subunit alpha (Q9F0Y7; by sequence model)
- Enterobacter sp. (strain 638): fadB, Fatty acid oxidation complex subunit alpha (A4WFX4; by sequence model)
- Escherichia coli (strain 55989 / EAEC): fadB, Fatty acid oxidation complex subunit alpha (B7L9A7; by sequence model)
- Escherichia coli (strain ATCC 8739 / DSM 1576 / NBRC 3972 / NCIMB 8545 / WDCM 00012 / Crooks): fadB, Fatty acid oxidation complex subunit alpha (B1IW61; by sequence model)
- Escherichia coli (strain K12 / DH10B): fadB, Fatty acid oxidation complex subunit alpha (B1XAK8; by sequence model)
- Escherichia coli (strain K12 / MC4100 / BW2952): fadB, Fatty acid oxidation complex subunit alpha (C5A020; by sequence model)
- Escherichia coli (strain K12): fadB, Fatty acid oxidation complex subunit alpha (P21177; by sequence model)
- Escherichia coli (strain SE11): fadB, Fatty acid oxidation complex subunit alpha (B6I4I6; by sequence model)
- Escherichia coli (strain SMS-3-5 / SECEC): fadB, Fatty acid oxidation complex subunit alpha (B1LM32; by sequence model)
- Escherichia coli (strain UTI89 / UPEC): fadB, Fatty acid oxidation complex subunit alpha (Q1R466; by sequence model)
- Escherichia coli O127:H6 (strain E2348/69 / EPEC): fadB, Fatty acid oxidation complex subunit alpha (B7UNH4; by sequence model)
- Escherichia coli O139:H28 (strain E24377A / ETEC): fadB, Fatty acid oxidation complex subunit alpha (A7ZU51; by sequence model)
- Escherichia coli O157:H7: fadB, Fatty acid oxidation complex subunit alpha (Q8X8I2; by sequence model)
- Escherichia coli O157:H7 (strain EC4115 / EHEC): fadB, Fatty acid oxidation complex subunit alpha (B5YY93; by sequence model)
- Escherichia coli O17:K52:H18 (strain UMN026 / ExPEC): fadB, Fatty acid oxidation complex subunit alpha (B7NFE7; by sequence model)
- Escherichia coli O45:K1 (strain S88 / ExPEC): fadB, Fatty acid oxidation complex subunit alpha (B7MHD1; by sequence model)
- Escherichia coli O6:H1 (strain CFT073 / ATCC 700928 / UPEC): fadB, Fatty acid oxidation complex subunit alpha (Q8FBI2; by sequence model)
- Escherichia coli O6:K15:H31 (strain 536 / UPEC): fadB, Fatty acid oxidation complex subunit alpha (Q0TAL0; by sequence model)
- Escherichia coli O7:K1 (strain IAI39 / ExPEC): fadB, Fatty acid oxidation complex subunit alpha (B7NV20; by sequence model)
- Escherichia coli O8 (strain IAI1): fadB, Fatty acid oxidation complex subunit alpha (B7M649; by sequence model)
- Escherichia coli O81 (strain ED1a): fadB, Fatty acid oxidation complex subunit alpha (B7N2F2; by sequence model)
- Escherichia coli O9:H4 (strain HS): fadB, Fatty acid oxidation complex subunit alpha (A8A6V1; by sequence model)
- Escherichia fergusonii (strain ATCC 35469 / DSM 13698 / CCUG 18766 / IAM 14443 / JCM 21226 / LMG 7866 / NBRC 102419 / NCTC 12128 / CDC 0568-73): fadB, Fatty acid oxidation complex subunit alpha (B7LTY9; by sequence model)
- Idiomarina loihiensis (strain ATCC BAA-735 / DSM 15497 / L2-TR): fadB, Fatty acid oxidation complex subunit alpha (Q5QXH7; by sequence model)
- Klebsiella pneumoniae subsp. pneumoniae (strain ATCC 700721 / MGH 78578): fadB, Fatty acid oxidation complex subunit alpha (A6TGM4; by sequence model)
- Klebsiella variicola (strain 342) (Klebsiella pneumoniae): fadB, Fatty acid oxidation complex subunit alpha (B5XYH0; by sequence model)
- Pectobacterium atrosepticum (strain SCRI 1043 / ATCC BAA-672) (Erwinia carotovora subsp. atroseptica): fadB, Fatty acid oxidation complex subunit alpha (Q6DAP5; by sequence model)
- Photobacterium profundum (strain SS9): fadB, Fatty acid oxidation complex subunit alpha (Q6LW06; by sequence model)
- Photorhabdus laumondii subsp. laumondii (strain DSM 15139 / CIP 105565 / TT01) (Photorhabdus luminescens subsp. laumondii): fadB, Fatty acid oxidation complex subunit alpha (Q7MZ92; by sequence model)
- Pongo abelii (Sumatran orangutan) (Pongo pygmaeus abelii): EHHADH, Peroxisomal bifunctional enzyme (Q5R5M8; physiological direction left-to-right; by similarity)
- Pseudomonas aeruginosa (strain ATCC 15692 / DSM 22644 / CIP 104116 / JCM 14847 / LMG 12228 / 1C / PRS 101 / PAO1): fadB, Fatty acid oxidation complex subunit alpha (Q9HZJ2; by sequence model)
- Pseudomonas aeruginosa (strain LESB58): fadB, Fatty acid oxidation complex subunit alpha (B7UYR6; by sequence model)
- Pseudomonas aeruginosa (strain UCBPP-PA14): fadB, Fatty acid oxidation complex subunit alpha (Q02PH8; by sequence model)
- Pseudomonas entomophila (strain DSM 28517 / CCUG 61470 / CECT 7985 / L48): fadB, Fatty acid oxidation complex subunit alpha (Q1I7D4; by sequence model)
- Pseudomonas fluorescens (strain ATCC BAA-477 / NRRL B-23932 / Pf-5): fadB, Fatty acid oxidation complex subunit alpha (Q4KFC4; by sequence model)
- Pseudomonas fluorescens (strain Pf0-1): fadB, Fatty acid oxidation complex subunit alpha (Q3K9D8; by sequence model)
- Pseudomonas fluorescens (strain SBW25): fadB, Fatty acid oxidation complex subunit alpha (C3K613; by sequence model)
- Pseudomonas fragi: fadB, Fatty acid oxidation complex subunit alpha (P28793; by sequence model)
- Pseudomonas paraeruginosa (strain DSM 24068 / PA7) (Pseudomonas aeruginosa (strain PA7)): fadB, Fatty acid oxidation complex subunit alpha (A6V382; by sequence model)
- Pseudomonas putida (Arthrobacter siderocapsulatus): fadB, Fatty acid oxidation complex subunit alpha (Q9AHY3; by sequence model)
- Pseudomonas putida (strain ATCC 47054 / DSM 6125 / CFBP 8728 / NCIMB 11950 / KT2440): fadB, Fatty acid oxidation complex subunit alpha (Q88L02; by sequence model)
- Pseudomonas putida (strain ATCC 700007 / DSM 6899 / JCM 31910 / BCRC 17059 / LMG 24140 / F1): fadB, Fatty acid oxidation complex subunit alpha (A5W6H0; by sequence model)
- Pseudomonas putida (strain GB-1): fadB, Fatty acid oxidation complex subunit alpha (B0KH74; by sequence model)
- Pseudomonas putida (strain W619): fadB, Fatty acid oxidation complex subunit alpha (B1J5A5; by sequence model)
- Pseudomonas savastanoi pv. phaseolicola (strain 1448A / Race 6) (Pseudomonas syringae pv. phaseolicola (strain 1448A / Race 6)): fadB, Fatty acid oxidation complex subunit alpha (Q48GW3; by sequence model)
- Pseudomonas syringae pv. syringae (strain B728a): fadB, Fatty acid oxidation complex subunit alpha (Q4ZRA0; by sequence model)
- Pseudomonas syringae pv. tomato (strain ATCC BAA-871 / DC3000): fadB, Fatty acid oxidation complex subunit alpha (Q87ZB2; by sequence model)
- Psychrobacter arcticus (strain DSM 17307 / VKM B-2377 / 273-4): fadB, Fatty acid oxidation complex subunit alpha (Q4FQC6; by sequence model)
- Psychrobacter cryohalolentis (strain ATCC BAA-1226 / DSM 17306 / VKM B-2378 / K5): fadB, Fatty acid oxidation complex subunit alpha (Q1Q8J9; by sequence model)
- Psychrobacter sp. (strain PRwf-1): fadB, Fatty acid oxidation complex subunit alpha (A5WH99; by sequence model)
- Rickettsia felis (strain ATCC VR-1525 / URRWXCal2) (Rickettsia azadi): RF_0890, Putative fatty acid oxidation complex trifunctional enzyme (Q4UL32)
- Rickettsia prowazekii (strain Madrid E): RP560, Putative fatty acid oxidation complex trifunctional enzyme (Q9ZCZ1)
- Rickettsia typhi (strain ATCC VR-144 / Wilmington): RT0547, Putative fatty acid oxidation complex trifunctional enzyme (Q68WH7)
- Saccharomyces cerevisiae (strain ATCC 204508 / S288c) (Baker's yeast): ECI1, 3,2-trans-enoyl-CoA isomerase (Q05871)
- Salmonella agona (strain SL483): fadB, Fatty acid oxidation complex subunit alpha (B5EZW0; by sequence model)
- Salmonella choleraesuis (strain SC-B67): fadB, Fatty acid oxidation complex subunit alpha (Q57HM6; by sequence model)
- Salmonella enteritidis PT4 (strain P125109): fadB, Fatty acid oxidation complex subunit alpha (B5QW85; by sequence model)
- Salmonella gallinarum (strain 287/91 / NCTC 13346): fadB, Fatty acid oxidation complex subunit alpha (B5RFL6; by sequence model)
- Salmonella newport (strain SL254): fadB, Fatty acid oxidation complex subunit alpha (B4SZ85; by sequence model)
- Salmonella paratyphi A (strain AKU_12601): fadB, Fatty acid oxidation complex subunit alpha (B5BIZ0; by sequence model)
- Salmonella paratyphi A (strain ATCC 9150 / SARB42): fadB, Fatty acid oxidation complex subunit alpha (Q5PKQ2; by sequence model)
- Salmonella paratyphi B (strain ATCC BAA-1250 / SPB7): fadB, Fatty acid oxidation complex subunit alpha (A9MYB0; by sequence model)
- Salmonella schwarzengrund (strain CVM19633): fadB, Fatty acid oxidation complex subunit alpha (B4TNZ1; by sequence model)
- Salmonella typhi: fadB, Fatty acid oxidation complex subunit alpha (Q8Z3C6; by sequence model)
- Salmonella typhimurium (strain LT2 / SGSC1412 / ATCC 700720): fadB, Fatty acid oxidation complex subunit alpha (Q9L6L5; by sequence model)
- Serratia proteamaculans (strain 568): fadB, Fatty acid oxidation complex subunit alpha (A8G8D1; by sequence model)
- Shewanella amazonensis (strain ATCC BAA-1098 / SB2B): fadB, Fatty acid oxidation complex subunit alpha (A1S1I8; by sequence model)
- Shewanella baltica (strain OS155 / ATCC BAA-1091): fadB, Fatty acid oxidation complex subunit alpha (A3CYJ4; by sequence model)
- Shewanella baltica (strain OS185): fadB, Fatty acid oxidation complex subunit alpha (A6WHA0; by sequence model)
- Shewanella baltica (strain OS195): fadB, Fatty acid oxidation complex subunit alpha (A9KU91; by sequence model)
- Shewanella baltica (strain OS223): fadB, Fatty acid oxidation complex subunit alpha (B8E3R3; by sequence model)
- Shewanella frigidimarina (strain NCIMB 400): fadB, Fatty acid oxidation complex subunit alpha (Q08A39; by sequence model)
- Shewanella halifaxensis (strain HAW-EB4): fadB, Fatty acid oxidation complex subunit alpha (B0TLB9; by sequence model)
- Shewanella loihica (strain ATCC BAA-1088 / PV-4): fadB, Fatty acid oxidation complex subunit alpha (A3Q8U4; by sequence model)
- Shewanella oneidensis (strain ATCC 700550 / JCM 31522 / CIP 106686 / LMG 19005 / NCIMB 14063 / MR-1): fadB, Fatty acid oxidation complex subunit alpha (Q8EKR9; by sequence model)
- Shewanella pealeana (strain ATCC 700345 / ANG-SQ1): fadB, Fatty acid oxidation complex subunit alpha (A8GYG0; by sequence model)
- Shewanella piezotolerans (strain WP3 / JCM 13877): fadB, Fatty acid oxidation complex subunit alpha (B8CH91; by sequence model)
- Shewanella putrefaciens (strain CN-32 / ATCC BAA-453): fadB, Fatty acid oxidation complex subunit alpha (A4Y1B6; by sequence model)
- Shewanella sediminis (strain HAW-EB3): fadB, Fatty acid oxidation complex subunit alpha (A8FP63; by sequence model)
- Shewanella sp. (strain ANA-3): fadB, Fatty acid oxidation complex subunit alpha (A0KR50; by sequence model)
- Shewanella sp. (strain MR-4): fadB, Fatty acid oxidation complex subunit alpha (Q0HPB7; by sequence model)
- Shewanella sp. (strain MR-7): fadB, Fatty acid oxidation complex subunit alpha (Q0I0T3; by sequence model)
- Shewanella sp. (strain W3-18-1): fadB, Fatty acid oxidation complex subunit alpha (A1RDW6; by sequence model)
- Shewanella woodyi (strain ATCC 51908 / MS32): fadB, Fatty acid oxidation complex subunit alpha (B1KCZ3; by sequence model)
- Shigella boydii serotype 18 (strain CDC 3083-94 / BS512): fadB, Fatty acid oxidation complex subunit alpha (B2TVJ5; by sequence model)
- Shigella dysenteriae serotype 1 (strain Sd197): fadB, Fatty acid oxidation complex subunit alpha (Q32A21; by sequence model)
- Shigella flexneri: fadB, Fatty acid oxidation complex subunit alpha (Q83PG1; by sequence model)
- Shigella flexneri serotype 5b (strain 8401): fadB, Fatty acid oxidation complex subunit alpha (Q0SZ36; by sequence model)
- Shigella sonnei (strain Ss046): fadB, Fatty acid oxidation complex subunit alpha (Q3YVC1; by sequence model)
- Stutzerimonas stutzeri (strain A1501) (Pseudomonas stutzeri): fadB, Fatty acid oxidation complex subunit alpha (A4VKA3; by sequence model)
- Vibrio atlanticus (strain LGP32) (Vibrio splendidus (strain Mel32)): fadB, Fatty acid oxidation complex subunit alpha (B7VGL4; by sequence model)
- Vibrio campbellii (strain ATCC BAA-1116): fadB, Fatty acid oxidation complex subunit alpha (A7N1D2; by sequence model)
- Vibrio cholerae serotype O1 (strain ATCC 39315 / El Tor Inaba N16961): fadB, Fatty acid oxidation complex subunit alpha (Q9KNI1; by sequence model)
- Vibrio cholerae serotype O1 (strain ATCC 39541 / Classical Ogawa 395 / O395): fadB, Fatty acid oxidation complex subunit alpha (A5F465; by sequence model)
- Vibrio cholerae serotype O1 (strain M66-2): fadB, Fatty acid oxidation complex subunit alpha (C3LSI3; by sequence model)
- Vibrio parahaemolyticus serotype O3:K6 (strain RIMD 2210633): fadB, Fatty acid oxidation complex subunit alpha (Q87TN9; by sequence model)
- Vibrio vulnificus (strain CMCP6): fadB, Fatty acid oxidation complex subunit alpha (Q8DDK6; by sequence model)
- Vibrio vulnificus (strain YJ016): fadB, Fatty acid oxidation complex subunit alpha (Q7MQH9; by sequence model)
- Yersinia enterocolitica serotype O:8 / biotype 1B (strain NCTC 13174 / 8081): fadB, Fatty acid oxidation complex subunit alpha (A1JIG4; by sequence model)
- Yersinia pestis: fadB, Fatty acid oxidation complex subunit alpha (Q8ZAN0; by sequence model)
- Yersinia pestis (strain Pestoides F): fadB, Fatty acid oxidation complex subunit alpha (A4TR27; by sequence model)
- Yersinia pestis bv. Antiqua (strain Angola): fadB, Fatty acid oxidation complex subunit alpha (A9R754; by sequence model)
- Yersinia pestis bv. Antiqua (strain Antiqua): fadB, Fatty acid oxidation complex subunit alpha (Q1C2C4; by sequence model)
- Yersinia pestis bv. Antiqua (strain Nepal516): fadB, Fatty acid oxidation complex subunit alpha (Q1CN99; by sequence model)
- Yersinia pseudotuberculosis serotype I (strain IP32953): fadB, Fatty acid oxidation complex subunit alpha (Q66FR8; by sequence model)
- Yersinia pseudotuberculosis serotype IB (strain PB1/+): fadB, Fatty acid oxidation complex subunit alpha (B2K0Z6; by sequence model)
- Yersinia pseudotuberculosis serotype O:1b (strain IP 31758): fadB, Fatty acid oxidation complex subunit alpha (A7FDF2; by sequence model)
- Yersinia pseudotuberculosis serotype O:3 (strain YPIII): fadB, Fatty acid oxidation complex subunit alpha (B1JP63; by sequence model)

Literature: PMID:2303409
